Automatic matches of the figure's words to Homo sapiens gene names (unchecked): SOD1, SOD2, SOD3, TNFAIP3, IGKV1-27, PPARA, MAP3K14, MAP4K4, CHUK, IKBKB, IKBKG, IKBKE, TBK1, NFKB1

Caption: Mechanism of inflammation inhibited by zinc. Schematic diagram of zinc-mediated suppression of inflammatory pathways. Arrows indicate activation or signaling, and red lines indicate inhibition. MTs, whose expression is upregulated by zinc, suppress ROS production. Since ROS and NIK both activate NF-κB, zinc suppresses inflammation by inhibiting NF-κB-mediated pathways and plays a role in suppressing inflammation by inhibiting the NF-κB-mediated pathway. NIK: NF-κB-inducing kinase. IKK: Inhibitor of κB kinase. PPAR: Peroxisome Proliferator-Activated Receptor.
Paper: Zinc in Cardiovascular Functions and Diseases: Epidemiology and Molecular Mechanisms for Therapeutic Development. Takafumi Hara, et al. Int J Mol Sci. 2023 Apr;24(8). PMC10139119, F3
Pathway figure: Inflammation inhibited by zinc
